# Urolithin B
KEGG compound C22596

## Properties
Formula: C13H8O3
Exact mass: 212.0473
Mol weight: 212.20

## Classification
Dietary phytochemicals [br08012.html] > Other phytochemicals

## Cross-references
CAS: 1139-83-9
PubChem: 497619955
